tRNA(Ile)
Type: small molecule
Organism: Homo sapiens
Identifier: CHEBI:29174

Targets:
1. tRNA(Ile) (small molecule) up-regulates the quantity of Ile-tRNA(Ile) (small molecule) as its precursor. PMID 28271488